Curated chemical-gene interactions, Comparative Toxicogenomics Database (part 1 of 2)
Organism: Homo sapiens

The compound results in decreased activity of protein:
- MAPK11, MAPK14 (PMID 10998351)
- IL6 (PMID 19401270)

The compound results in decreased expression of mRNA:
- CCR2 (PMID 16712875)
- DEFB4A (PMID 24894820)

The compound results in increased expression of protein:
- CYP1A1 (PMID 15698582)
- HMOX1 (PMID 29796178)

The compound results in increased expression of mRNA:
- HMOX1 (PMID 29796178)

The compound results in decreased secretion of protein:
- IL1B (PMID 25382723)

The compound results in increased secretion of protein:
- IL1B (PMID 27297965)

The compound results in decreased expression of protein:
- SIRT1 (PMID 24894820)

The compound results in decreased phosphorylation of protein:
- TP53 (PMID 25305377)

Interactions in context:
- the compound inhibits the reaction [Daunorubicin results in increased expression of ABCB1 protein] (PMID 34963561)
- the compound inhibits the reaction [CD44 protein affects the reaction [TGFB1 protein results in increased expression of ACTA2 protein]] (PMID 31285260)
- the compound inhibits the reaction [TGFB1 protein results in increased expression of ACTA2 protein] (PMID 31285260)
- the compound inhibits the reaction [hydroquinone results in increased expression of ADAM17 protein] (PMID 23791922)
- the compound inhibits the reaction [hydroquinone results in increased expression of and results in increased stability of ADAM17 mRNA] (PMID 23791922)
- [the compound co-treated with AKT1 protein] inhibits the reaction [Daunorubicin results in decreased expression of MCL1 mRNA] (PMID 34963561)
- [the compound co-treated with AKT1 protein] inhibits the reaction [Daunorubicin results in decreased expression of MCL1 protein] (PMID 34963561)
- [AKT1 protein co-treated with the compound] inhibits the reaction [Arsenic Trioxide results in decreased expression of MCL1 protein] (PMID 32305283)
- [AKT1 protein co-treated with the compound] results in increased expression of MCL1 protein (PMID 32305283)
- the compound inhibits the reaction [Arachidonic Acid results in increased phosphorylation of ATF2 protein] (PMID 19720122)
- the compound inhibits the reaction [ATF2 protein results in decreased susceptibility to Cisplatin] (PMID 12663670)
- the compound inhibits the reaction [Cisplatin results in increased activity of ATF2 protein] (PMID 12663670)
- the compound inhibits the reaction [Cisplatin results in increased phosphorylation of and results in increased activity of ATF2 protein] (PMID 12663670)
- the compound inhibits the reaction [hydroquinone results in increased phosphorylation of ATF2 protein] (PMID 23288922, 23791922)
- the compound inhibits the reaction [nitroaspirin affects the phosphorylation of ATF2 protein] (PMID 16169935)
- the compound inhibits the reaction [Arachidonic Acid affects the localization of BAX protein] (PMID 19540902)
- the compound inhibits the reaction [IL1B protein results in decreased expression of BAX protein] (PMID 34697729)
- the compound inhibits the reaction [Quinacrine results in increased expression of BAX mRNA] (PMID 28867437)
- the compound inhibits the reaction [Quinacrine results in increased expression of BAX protein] (PMID 28867437)
- the compound inhibits the reaction [Arachidonic Acid results in decreased expression of BCL2 protein] (PMID 19540902)
- the compound inhibits the reaction [IL1B protein results in increased expression of BCL2 protein] (PMID 34697729)
- the compound inhibits the reaction [Arachidonic Acid results in decreased expression of BCL2L1 protein] (PMID 19540902)
- the compound inhibits the reaction [IL1A protein results in increased expression of BDKRB1 protein] (PMID 29775649)
- the compound inhibits the reaction [Lipopolysaccharides results in increased expression of BDKRB1 protein] (PMID 29775649)
- the compound inhibits the reaction [Nitroprusside results in decreased expression of BIRC5 protein] (PMID 14988404)
- the compound inhibits the reaction [Oxaliplatin results in decreased expression of BIRC5 protein] (PMID 20708607)
- the compound inhibits the reaction [sepantronium results in decreased expression of and results in decreased stability of BIRC5 mRNA] (PMID 31837377)
- the compound inhibits the reaction [sepantronium results in decreased expression of BIRC5 protein] (PMID 31837377)
- the compound inhibits the reaction [S-nitro-N-acetylpenicillamine results in decreased expression of BIRC5 protein] (PMID 14988404)
- the compound inhibits the reaction [Quinacrine results in decreased expression of BTRC protein] (PMID 28867437)
- the compound inhibits the reaction [[WEHI-539 co-treated with venetoclax co-treated with hydroquinone] results in decreased expression of BTRC protein] (PMID 35561756)
- the compound inhibits the reaction [[WEHI-539 co-treated with venetoclax] results in decreased expression of BTRC protein] (PMID 35561756)
- the compound inhibits the reaction [IL1B protein results in decreased expression of CASP3 protein modified form] (PMID 34697729)
- the compound inhibits the reaction [Oxaliplatin results in increased activity of CASP3 protein] (PMID 20708607)
- the compound inhibits the reaction [Phytochemicals results in increased expression of CASP3 protein modified form] (PMID 25305377)
- the compound inhibits the reaction [CCL11 protein results in increased expression of ITGAM protein] (PMID 11980903)
- the compound inhibits the reaction [[IFNG protein co-treated with TNF protein] results in increased expression of CCL17 mRNA] (PMID 28949055)
- the compound inhibits the reaction [chlorobenzene results in increased expression of CCL2 protein] (PMID 18645721)
- the compound inhibits the reaction [[IFNG protein co-treated with TNF protein] results in increased expression of CCL22 mRNA] (PMID 28949055)
- the compound inhibits the reaction [IL4 protein results in increased expression of CCL26 protein] (PMID 16045735)
- the compound inhibits the reaction [arsenite results in increased ubiquitination of and results in increased degradation of CCNB1 protein] (PMID 17373649)
- the compound inhibits the reaction [potassium bromate results in increased expression of CCNB1 protein] (PMID 20067818)
- the compound inhibits the reaction [CPG-oligonucleotide results in increased expression of CCND3 protein] (PMID 17209053)
- the compound inhibits the reaction [Tretinoin promotes the reaction [CPG-oligonucleotide results in increased expression of CCND3 protein]] (PMID 17209053)
- the compound inhibits the reaction [Alitretinoin results in decreased expression of CCR2 mRNA] (PMID 16712875)
- the compound promotes the reaction [Calcitriol results in increased expression of CD14 protein] (PMID 14729647)
- the compound promotes the reaction [TGFB1 protein results in increased expression of CD44 protein] (PMID 31285260)
- the compound inhibits the reaction [Cadmium Chloride promotes the reaction [CDC20 protein binds to CDC27 protein binds to MAD2L1 protein]] (PMID 20054826)
- the compound inhibits the reaction [Cadmium Chloride results in decreased expression of CDC20 protein] (PMID 20054826)
- the compound inhibits the reaction [arsenite results in decreased activity of CDK1 protein] (PMID 17373649)
- the compound inhibits the reaction [potassium bromate results in increased expression of CDKN1A protein] (PMID 20067818)
- the compound promotes the reaction [Calcitriol results in increased expression of CEBPB mRNA] (PMID 14729647)
- the compound promotes the reaction [Calcitriol results in increased expression of CEBPB protein] (PMID 14729647)
- the compound inhibits the reaction [Nicotine results in increased expression of CHRNA5 mRNA] (PMID 18450646)
- the compound inhibits the reaction [Nicotine results in increased expression of CHRNA5 protein] (PMID 18450646)
- the compound inhibits the reaction [Tobacco Smoke Pollution results in increased expression of CHRNA5 mRNA] (PMID 18450646)
- the compound inhibits the reaction [Tobacco Smoke Pollution results in increased expression of CHRNA5 protein] (PMID 18450646)
- the compound inhibits the reaction [Nicotine results in increased expression of CHRNA7 mRNA] (PMID 18450646)
- the compound inhibits the reaction [Nicotine results in increased expression of CHRNA7 protein] (PMID 18450646)
- the compound inhibits the reaction [Tobacco Smoke Pollution results in increased expression of CHRNA7 mRNA] (PMID 18450646)
- the compound inhibits the reaction [Tobacco Smoke Pollution results in increased expression of CHRNA7 protein] (PMID 18450646)
- the compound inhibits the reaction [Daunorubicin results in decreased phosphorylation of CREB1 protein] (PMID 34963561)
- the compound inhibits the reaction [hydroquinone results in increased phosphorylation of CREB1 protein] (PMID 23288922)
- the compound inhibits the reaction [Zinc Sulfate results in increased phosphorylation of CREB1 protein] (PMID 21333516)
- the compound inhibits the reaction [cadmium acetate results in increased secretion of CXCL8 protein] (PMID 27427241)
- the compound inhibits the reaction [[Graphite analog co-treated with Tetradecanoylphorbol Acetate] results in increased expression of CXCL8 protein] (PMID 25446327)
- the compound inhibits the reaction [IL1B protein results in increased expression of CXCL8 protein] (PMID 34697729)
- the compound inhibits the reaction [IL1B protein results in increased secretion of CXCL8 protein] (PMID 21453744)
- the compound inhibits the reaction [NOD1 protein results in increased secretion of CXCL8 protein] (PMID 16365441)
- the compound inhibits the reaction [Particulate Matter results in increased expression of CXCL8 mRNA] (PMID 21162728)
- the compound inhibits the reaction [Silicon Dioxide analog results in increased secretion of CXCL8 protein] (PMID 24844442)
- the compound inhibits the reaction [sodium arsenite results in increased secretion of CXCL8 protein] (PMID 27427241)
- the compound inhibits the reaction [Sodium Fluoride results in increased secretion of CXCL8 protein] (PMID 25540590)
- the compound inhibits the reaction [T-2 Toxin promotes the reaction [IL1B protein results in increased secretion of CXCL8 protein]] (PMID 21453744)
- the compound inhibits the reaction [Vehicle Emissions results in increased expression of CXCL8 mRNA] (PMID 21162728)
- the compound inhibits the reaction [zinc chloride results in increased secretion of CXCL8 protein] (PMID 27427241)
- the compound inhibits the reaction [2-(4-amino-3-methylphenyl)-5-fluorobenzothiazole results in increased expression of CYGB mRNA] (PMID 25781201)
- the compound inhibits the reaction [Benzo(a)pyrene results in increased expression of CYP1A1 mRNA] (PMID 20464547)
- the compound inhibits the reaction [Particulate Matter results in increased expression of CYP1A1 mRNA] (PMID 20464547, 21162728)
- the compound inhibits the reaction [Vehicle Emissions results in increased expression of CYP1A1 mRNA] (PMID 21162728)
- the compound inhibits the reaction [Ethanol results in increased expression of CYP2E1 mRNA] (PMID 28385499)
- the compound inhibits the reaction [Ethanol results in increased expression of CYP2E1 protein] (PMID 28385499)
- the compound inhibits the reaction [ilimaquinone results in increased expression of DDIT3 mRNA] (PMID 24930757)
- the compound inhibits the reaction [sepantronium results in decreased expression of and results in decreased stability of ELAVL1 mRNA] (PMID 31837377)
- the compound inhibits the reaction [sepantronium results in decreased expression of ELAVL1 protein] (PMID 31837377)
- the compound inhibits the reaction [Resveratrol results in increased expression of ERCC1 mRNA] (PMID 23912706)
- the compound inhibits the reaction [Resveratrol results in increased expression of ERCC1 protein] (PMID 23912706)
- the compound inhibits the reaction [Arachidonic Acid results in increased expression of FAS protein] (PMID 19720122)
- the compound inhibits the reaction [Arachidonic Acid results in increased expression of FASLG protein] (PMID 19720122)
- the compound inhibits the reaction [Benzo(a)pyrene results in increased expression of FGF9 mRNA] (PMID 20464547)
- the compound inhibits the reaction [Particulate Matter results in increased expression of FGF9 mRNA] (PMID 20464547)
- [2-(2-amino-3-methoxyphenyl)-4H-1-benzopyran-4-one co-treated with the compound co-treated with pyrazolanthrone] inhibits the reaction [lipopolysaccharide, Escherichia coli O111 B4 affects the localization of FOS protein] (PMID 22020770)
- the compound inhibits the reaction [hydroquinone results in increased phosphorylation of FOS protein] (PMID 23791922)
- the compound promotes the reaction [sodium arsenite results in increased expression of FOS mRNA] (PMID 12547826)
- the compound inhibits the reaction [Quinacrine results in increased expression of FOXP3 mRNA] (PMID 28867437)
- the compound inhibits the reaction [Quinacrine results in increased expression of FOXP3 protein] (PMID 28867437)
- the compound inhibits the reaction [Flurbiprofen results in increased expression of GDF15 protein] (PMID 21097678)
- the compound inhibits the reaction [Ibuprofen results in increased expression of GDF15 protein] (PMID 21097678)
- the compound inhibits the reaction [Resveratrol results in increased phosphorylation of H2AX protein] (PMID 25619392)
- the compound inhibits the reaction [Potassium Dichromate results in increased expression of HIF1A protein] (PMID 12213806)
- the compound inhibits the reaction [sodium arsenite results in increased expression of HIF1A protein] (PMID 12482858)
- the compound inhibits the reaction [arsenite results in increased expression of HMOX1 protein] (PMID 17196236)
- the compound inhibits the reaction [Ritonavir results in increased expression of HMOX1 protein] (PMID 15504750)
- the compound inhibits the reaction [shogaol metabolite results in increased expression of HMOX1 protein] (PMID 25148906)
- the compound inhibits the reaction [shogaol results in increased expression of HMOX1 protein] (PMID 25148906)
- bafilomycin A1 inhibits the reaction [the compound results in increased expression of HMOX1 protein] (PMID 29796178)
- tin protoporphyrin IX promotes the reaction [the compound results in increased expression of HMOX1 protein] (PMID 29796178)
- the compound inhibits the reaction [triphenyltin chloride results in increased activity of HSD11B2 protein] (PMID 31927052)
- the compound inhibits the reaction [Glucose results in increased expression of ICAM1] (PMID 22074828)
- the compound inhibits the reaction [Norepinephrine promotes the reaction [RELA protein binds to ICAM1 promoter]] (PMID 23114885)
- the compound inhibits the reaction [tributyltin results in increased expression of and results in increased secretion of IFNG protein] (PMID 29532501)
- the compound inhibits the reaction [Zinc Sulfate results in increased expression of IFNG mRNA] (PMID 21333516)
- the compound promotes the reaction [hexabromocyclododecane results in increased secretion of IFNG protein] (PMID 26302867)
- the compound inhibits the reaction [Tretinoin promotes the reaction [CPG-oligonucleotide results in increased secretion of IL10 protein]] (PMID 17209053)
- the compound inhibits the reaction [Benzo(a)pyrene results in increased expression of IL1A mRNA] (PMID 20464547)
- the compound inhibits the reaction [Particulate Matter results in increased expression of IL1A mRNA] (PMID 20464547)
- the compound affects the reaction [di-n-butyltin affects the secretion of IL1B protein] (PMID 27185338)
- the compound affects the reaction [hexabromocyclododecane results in increased secretion of IL1B protein] (PMID 27297965)
- the compound affects the reaction [tributyltin affects the secretion of IL1B protein] (PMID 25382723)
- the compound inhibits the reaction [hexabromocyclododecane results in increased expression of and results in increased secretion of IL1B protein] (PMID 39285786)
- the compound inhibits the reaction [IL1B protein results in increased expression of IL6 protein] (PMID 34697729)
- the compound inhibits the reaction [IL1B protein results in increased expression of TNF protein] (PMID 34697729)
- the compound inhibits the reaction [IL1B protein results in increased secretion of MMP1 protein] (PMID 19765281)
- the compound inhibits the reaction [IL1B protein results in increased secretion of MMP2 protein] (PMID 19765281)
- the compound inhibits the reaction [IL1B protein results in increased secretion of MMP3 protein] (PMID 19765281)
- the compound inhibits the reaction [IL1B protein results in increased secretion of MMP9 protein] (PMID 19765281)
- the compound inhibits the reaction [IL1B protein results in increased secretion of PLA2G2A protein] (PMID 19765281)
- the compound inhibits the reaction [Pentachlorophenol results in increased secretion of IL1B protein] (PMID 27592000)
- the compound inhibits the reaction [Tetrachlorodibenzodioxin results in increased expression of IL1B mRNA] (PMID 15019843)
- the compound inhibits the reaction [Tetrachlorodibenzodioxin results in increased expression of IL1B protein] (PMID 15019843)
- the compound inhibits the reaction [tributyltin results in increased expression of and results in increased secretion of IL1B protein] (PMID 29951691)
- the compound inhibits the reaction [tributyltin results in increased expression of IL1B mRNA] (PMID 29951691)
- the compound inhibits the reaction [Zinc Sulfate results in increased expression of IL2 mRNA] (PMID 21333516)
- the compound inhibits the reaction [cadmium acetate results in increased secretion of IL6 protein] (PMID 27427241)
- the compound inhibits the reaction [hexabromocyclododecane results in increased expression of and results in increased secretion of IL6 protein] (PMID 39285786)
- the compound inhibits the reaction [IL6 protein results in increased expression of KLK3 mRNA] (PMID 11410519)
- the compound inhibits the reaction [Lipopolysaccharides results in increased expression of IL6 mRNA] (PMID 18209571)
- the compound inhibits the reaction [Particulate Matter results in increased expression of IL6 mRNA] (PMID 21162728)
- the compound inhibits the reaction [Pentachlorophenol results in increased expression of and results in increased secretion of IL6 protein] (PMID 31542660)
- the compound inhibits the reaction [Silicon Dioxide analog results in increased secretion of IL6 protein] (PMID 24844442)
- the compound inhibits the reaction [sodium arsenite results in increased secretion of IL6 protein] (PMID 27427241)
- the compound inhibits the reaction [tributyltin results in increased expression of IL6 protein] (PMID 29951691)
- the compound inhibits the reaction [Vehicle Emissions results in increased expression of IL6 mRNA] (PMID 21162728)
- the compound inhibits the reaction [zinc chloride results in increased secretion of IL6 protein] (PMID 27427241)
- the compound inhibits the reaction [Indomethacin results in increased expression of ITGAM protein] (PMID 11980903)
- the compound promotes the reaction [arsenic disulfide analog results in increased expression of ITGAM mRNA] (PMID 18778786)
- the compound promotes the reaction [arsenic disulfide analog results in increased expression of ITGAM protein] (PMID 18778786)
- the compound inhibits the reaction [TGFB1 protein results in increased expression of ITGB6 mRNA] (PMID 21303922)
- [2-(2-amino-3-methoxyphenyl)-4H-1-benzopyran-4-one co-treated with the compound co-treated with pyrazolanthrone] inhibits the reaction [lipopolysaccharide, Escherichia coli O111 B4 affects the localization of JUN protein] (PMID 22020770)
- the compound inhibits the reaction [Cisplatin results in increased phosphorylation of JUN protein] (PMID 12663670)
- the compound inhibits the reaction [hydroquinone results in increased phosphorylation of JUN protein] (PMID 23288922)

Compound: 4-(4-fluorophenyl)-2-(4-hydroxyphenyl)-5-(4-pyridyl)imidazole (MeSH C090942)
